Mineral Fibers
Rattus norvegicus, Comparative Toxicogenomics Database, MeSH D019016

Mineral Fibers results in increased expression of protein:
- Il1a, Tnf (PMID 16364376)
- Ccl2 (PMID 29774637)

Mineral Fibers results in increased expression of mRNA:
- Ccl2, Ccl4 (PMID 29774637)

Effects on cell and tissue processes:
- Mineral Fibers results in increased alkaline phosphatase activity, in Lung (PMID 29774637)
- Mineral Fibers results in increased alkaline phosphatase activity, in Lung, Pleural Cavity (PMID 29774637)
- Mineral Fibers results in increased detection of oxidative stress, in Lung (PMID 29774637)
- Mineral Fibers results in increased lactate dehydrogenase activity, in Lung (PMID 29774637)
- Mineral Fibers results in increased macrophage migration, in Lung (PMID 29774637)
